Possible Homo sapiens genes, matched automatically to the figure's text: HTR1A, RICTOR, NOS3, GSK3B, MTOR, FOXO3, AKT1, MDM2, FOXO1, PTEN, ILK

Caption: Result of the exploration of HTR1A functions involved in biological process pathways using the STRING database (http://string-db.org/newstring). The pathway analysis exhibited the regulation of apoptosis, cell cycle process, and proliferation by 10-gingerol through HTR1A in the cumulus cells.
Paper: 10-Gingerol as an inducer of apoptosis through HTR1A in cumulus cells: In-vitro and in-silico studies. Kiptiyah Kiptiyah, et al. J Taibah Univ Med Sci. 2017 Oct;12(5):397-406. PMC6695051, F4
Pathway figure: Result of the exploration of HTR1A functions involved in biological process pathways using the STRING database (http://string-db.org/newstring)
